Regulator: hsa-mir-379-5p
Type: microRNA
Organism: Homo sapiens
Identifier: URS000060A1F4_9606

Targets:
hsa-mir-379-5p (microRNA) represses the expression of STAT1 by post transcriptional regulation. PMID 35945406
hsa-mir-379-5p (microRNA) destabilizes UBE2E3 by post transcriptional regulation. PMID 39621672